MNXR112552: R09112

Reaction: isopimara-7,15-diene (MNXM4019) = isopimara-7,15-dienol (MNXM738434)
Not balanced or not checked.
EC numbers: 1.14.13.-

The same reaction in each source database:
- KEGG R09112: Isopimara-7,15-diene <=> Isopimaradienol
- ModelSEED rxn15977 (R09112): Isopimara-7,15-diene = Isopimaradienol
